indole-3-acetate biosynthesis II (MetaCyc pathway; reactions matched in BKMS-react)

- aspartate transaminase (EC 2.6.1.1) [Homo sapiens GOT1L1, GOT1, GOT2; Mus musculus Got1l1, Got1, Got2; Saccharomyces cerevisiae S288C AAT2, AAT1; Escherichia coli K-12 aspC; Arabidopsis thaliana ASP1, ASP2, ASP3, ASP4, ASP5, PAT; Bacillus subtilis subsp. subtilis str. 168 aspB, yhdR]; diiodotyrosine transaminase (EC 2.6.1.24); thyroid-hormone transaminase (EC 2.6.1.26); tryptophan transaminase (EC 2.6.1.27) [Arabidopsis thaliana ISS1, TAA1, TAR1, TAR2]; tryptophan-phenylpyruvate transaminase (EC 2.6.1.28); 2-aminoadipate transaminase (EC 2.6.1.39) [Homo sapiens AADAT; Mus musculus Aadat; Saccharomyces cerevisiae S288C ARO8]; branched-chain-amino-acid transaminase (EC 2.6.1.42) [Homo sapiens BCAT1, BCAT2; Mus musculus Bcat1, Bcat2; Saccharomyces cerevisiae S288C BAT1, BAT2; Escherichia coli K-12 ilvE; Arabidopsis thaliana BCAT1, BCAT2, BCAT3, BCAT5, BCAT6; Bacillus subtilis subsp. subtilis str. 168 ilvE, ilvK]; tyrosine transaminase (EC 2.6.1.5) [Homo sapiens TAT; Mus musculus Tat; Arabidopsis thaliana ISS1, TAT]; aromatic-amino-acid transaminase (EC 2.6.1.57) [Saccharomyces cerevisiae S288C ARO8, ARO9; Escherichia coli K-12 tyrB]; kynurenine-oxoglutarate transaminase (EC 2.6.1.7) [Homo sapiens AADAT, GOT2, KYAT1, KYAT3; Mus musculus Aadat, Got2, Kyat1, Kyat3; Saccharomyces cerevisiae S288C ARO9, BNA3]; histidinol-phosphate transaminase (EC 2.6.1.9) [Saccharomyces cerevisiae S288C HIS5; Escherichia coli K-12 hisC; Arabidopsis thaliana HISN6A, HISN6B; Bacillus subtilis subsp. subtilis str. 168 hisC]: L-tryptophan + 2-oxoglutarate = (indol-3-yl)pyruvate + L-glutamate
   note: natural substrates
   ids: KEGG R00684; MetaCyc TRYPTOPHAN-AMINOTRANSFERASE-RXN; SABIO-RK 1064; BRENDA BR47678
- L-tryptophan decarboxylase (EC 4.1.1.105); aromatic-L-amino-acid decarboxylase (EC 4.1.1.28) [Homo sapiens DDC; Mus musculus Ddc]; phenylalanine decarboxylase (EC 4.1.1.53): L-tryptophan = tryptamine + CO2
   note: natural substrates
   ids: KEGG R00685; MetaCyc AROMATIC-L-AMINO-ACID-DECARBOXYLASE-RXN; SABIO-RK 1065; BRENDA BR52265
- no enzyme assigned: L-tryptophan + dioxygen + reduced [NADPH-hemoprotein reductase] = N2-hydroxy-L-tryptophan + oxidized [NADPH-hemoprotein reductase] + H2O + H+
   note: natural substrates, generic, protein
   ids: MetaCyc RXN-12061
- indoleacetaldoxime dehydratase (EC 4.8.1.3) [Arabidopsis thaliana CYP71A13]; phenylacetaldoxime dehydratase (EC 4.8.1.4); no enzyme assigned: (indol-3-yl)acetaldehyde oxime = (indol-3-yl)acetonitrile + H2O
   note: natural substrates
   ids: KEGG R04093; MetaCyc RXN-19838; SABIO-RK 3820; BRENDA BR48369
- tryptophan N-monooxygenase (EC 1.14.14.156) [Arabidopsis thaliana CYP79B2, CYP79B3];  (EC SPONTANEOUS): N,N-dihydroxy-L-tryptophan = (E)-indol-3-ylacetaldoxime + CO2 + H2O
   note: A heme-thiolate protein (P-450). This enzyme catalyses two successive N-hydroxylations of L-tryptophan, the first steps in the biosynthesis of the both auxin and the indole alkaloid phytoalexin camalexin. The product of the two hydroxylations, N,N-dihydroxy-L-tryptophan, is extremely labile and dehydrates spontaneously.The dehydrated product is then subject to a decarboxylation that produces the oxime. It is still not known whether the decarboxylation is spontaneous or catalysed by the enzyme. The product, (E)-indol-3-ylacetaldoxime, undergoes a spontaneous isomerization to the (Z) form.; natural substrates
   ids: MetaCyc RXN-12063; BRENDA BR49596
-  (EC 3.5.1); amidase (EC 3.5.1.4) [Saccharomyces cerevisiae S288C AMD2; Arabidopsis thaliana AMI1, At4g34880]: indole-3-acetamide + H2O = indole-3-acetic acid + NH3
   note: natural substrates
   ids: KEGG R03096; MetaCyc RXNN-404; BRENDA BS140492
- nitrilase (EC 3.5.5.1) [Arabidopsis thaliana NIT1, NIT2, NIT3, NIT4]; Arylacetonitrilase (EC 3.5.5.5); Aliphatic nitrilase (EC 3.5.5.7): 3-Indoleacetonitrile + 2 H2O <=> Indole-3-acetate + Ammonia
   note: natural substrates
   ids: KEGG R03093; MetaCyc RXN-1404; BRENDA BS141121
- nitrile hydratase (EC 4.2.1.84): indole-3-acetonitrile + H2O = (indole-3-yl)acetamide
   note: natural substrates
   ids: KEGG R04020; MetaCyc RXN-7567; BRENDA BS363352
-  (EC 1.14.13); no enzyme assigned: Tryptamine + Oxygen + NADPH <=> N-Hydroxyl-tryptamine + H2O + NADP+
   note: natural substrates
   ids: KEGG R08604; MetaCyc RXN-1405
-  (EC SPONTANEOUS): N2-hydroxy-L-tryptophan + dioxygen + reduced [NADPH-hemoprotein reductase] = N2,N2-dihydroxy-L-tryptophan + oxidized [NADPH-hemoprotein reductase] + H2O
   note: A heme-thiolate protein (P-450). This enzyme catalyses two successive N-hydroxylations of L-tryptophan, the first steps in the biosynthesis of the both auxin and the indole alkaloid phytoalexin camalexin. The product of the two hydroxylations, N,N-dihydroxy-L-tryptophan, is extremely labile and dehydrates spontaneously.The dehydrated product is then subject to a decarboxylation that produces the oxime. It is still not known whether the decarboxylation is spontaneous or catalysed by the enzyme. The product, (E)-indol-3-ylacetaldoxime, undergoes a spontaneous isomerization to the (Z) form.; natural substrates, generic, protein
   ids: MetaCyc RXN-12062
-  (EC 1.5.99): N-hydroxyl-tryptamine + oxidized electron carrier = (E)-(indol-3-yl)acetaldehyde oxime + reduced two electron carrier
   note: natural substrates, generic
   ids: MetaCyc RXN-1406
- indole-3-pyruvate monooxygenase (EC 1.14.13.168) [Arabidopsis thaliana YUC10, YUC11, YUC1, YUC2, YUC3, YUC4, YUC5, YUC6, YUC7, YUC8, YUC9]: (indol-3-yl)pyruvate + NADPH + H+ + O2 = (indol-3-yl)acetate + NADP+ + H2O + CO2
   note: natural substrates
   ids: MetaCyc RXNDQC-2; BRENDA BR50263
Gene names in square brackets are Swiss-Prot proteins with that EC number.